TOX2: innate immunity interactions
Curated in InnateDB. Organism: Homo sapiens.

- APP physically associates with TOX2 (physical association). protein array, PMID 21832049